SNHG25 (Homo sapiens): relations recorded in Comparative Toxicogenomics Database

SNHG25 is affected by Delta(9)-tetrahydrocannabinol [PMID 32103029]; birabresib [PMID 35486664]; methylmercury chloride [PMID 34089799].